MNXR198860: 5,6-dihydro-5-fluorouracil:NADP+ 5-oxidoreductase

Reaction: 5-fluorouracil (MNXM1368741) + H(+) (MNXM1) + NADPH (MNXM738702) = NADP(+) (MNXM5) + 5,6-Dihydro-5-fluorouracil (MNXM6119)
Mass and charge balanced.
Compounds:
- 5-fluorouracil (MNXM1368741; chebi:46345), C4H3FN2O2, charge 0, SMILES O=C1NC=C(F)C(=O)N1
- H(+) (MNXM1; mnx:PROTON), H, charge 1, SMILES [H+]
- NADPH (MNXM738702; chebi:57783), C21H26N7O17P3, charge -4, SMILES NC(=O)C1=CN([C@@H]2O[C@H](COP(=O)([O-])OP(=O)([O-])OC[C@H]3O[C@@H](N4C=NC5=C4N=CN=C5N)[C@H](OP(=O)([O-])[O-])[C@@H]3O)[C@@H](O)[C@H]2O)C=CC1
- NADP(+) (MNXM5; chebi:58349), C21H25N7O17P3, charge -3, SMILES NC(=O)C1=CC=C[N+]([C@@H]2O[C@H](COP(=O)([O-])OP(=O)([O-])OC[C@H]3O[C@@H](N4C=NC5=C4N=CN=C5N)[C@H](OP(=O)([O-])[O-])[C@@H]3O)[C@@H](O)[C@H]2O)=C1
- 5,6-Dihydro-5-fluorouracil (MNXM6119; chebi:80624), C4H5FN2O2, charge 0, SMILES O=C1NCC(F)C(=O)N1
EC numbers: 1.3.1.2 (dihydropyrimidine dehydrogenase (NADP(+)))

The same reaction in each source database:
- KEGG R08226 (5,6-dihydro-5-fluorouracil:NADP+ 5-oxidoreductase): 5-FU + NADPH + H+ <=> 5,6-Dihydro-5-fluorouracil + NADP+
- VMH 56DFURADH: Nicotinamide adenine dinucleotide phosphate + 5,6-Dihydro-5-fluorouracil => Nicotinamide adenine dinucleotide phosphate - reduced + h + 5-Fluorouracil
